MNXR120761: hexose oxidase

Reaction: D-glucose (MNXM1364061) + O2 (MNXM735438) = D-glucono-1,5-lactone (MNXM1369177) + H2O2 (MNXM732620)
Mass and charge balanced.
Compounds:
- D-glucose (MNXM1364061; chebi:4167), C6H12O6, charge 0, SMILES OC[C@H]1OC(O)[C@H](O)[C@@H](O)[C@@H]1O
- O2 (MNXM735438; chebi:15379), O2, charge 0, SMILES O=O
- D-glucono-1,5-lactone (MNXM1369177; chebi:16217), C6H10O6, charge 0, SMILES O=C1O[C@H](CO)[C@@H](O)[C@H](O)[C@H]1O
- H2O2 (MNXM732620; chebi:16240), H2O2, charge 0, SMILES [H]OO[H]
EC numbers: 1.1.3.5 (hexose oxidase)

The same reaction in each source database:
- MetaCyc RXN-17229: D-glucopyranose + dioxygen = D-glucono-1,5-lactone + hydrogen peroxide
- ModelSEED rxn47432: O2 + D-Glucose = H2O2 + Gluconolactone
